NAXD (Homo sapiens): relations recorded in HumanCyc
The pairs below are inferred automatically from reactions and complexes. Any citations are for those, not for the pair itself.

NAXD catalyses a step that precedes the step catalysed by ADPGK [PMID 21994945]; ATP5F1A [PMID 12110673, 21994945]; ATP5F1B [PMID 12110673, 21994945]; ATP5F1C [PMID 12110673, 21994945]; ATP5F1D [PMID 12110673, 21994945]; ATP5F1E [PMID 12110673, 21994945]; ATP5MC1 [PMID 12110673, 21994945]; ATP5MC2 [PMID 12110673, 21994945]; ATP5MC3 [PMID 12110673, 21994945]; ATP5ME [PMID 12110673, 21994945]; ATP5MF [PMID 12110673, 21994945]; ATP5MG [PMID 12110673, 21994945]; ATP5PB [PMID 12110673, 21994945]; ATP5PD [PMID 12110673, 21994945]; ATP5PF [PMID 12110673, 21994945]; ATP5PO [PMID 12110673, 21994945]; ATP6V0A1 [PMID 9572882, 9916796, 10888887, 18157129, 18632794, 19113919 and 1 more]; ATP6V0B [PMID 9572882, 9916796, 10888887, 18157129, 18632794, 19113919 and 1 more]; ATP6V0C [PMID 9572882, 9916796, 10888887, 18157129, 18632794, 19113919 and 1 more]; ATP6V0D1 [PMID 9572882, 9916796, 10888887, 18157129, 18632794, 19113919 and 1 more]; ATP6V0E1 [PMID 9572882, 9916796, 10888887, 18157129, 18632794, 19113919 and 1 more]; ATP6V1A [PMID 9572882, 9916796, 10888887, 18157129, 18632794, 19113919 and 1 more]; ATP6V1B2 [PMID 9572882, 9916796, 10888887, 18157129, 18632794, 19113919 and 1 more]; ATP6V1C1 [PMID 9572882, 9916796, 10888887, 18157129, 18632794, 19113919 and 1 more]; ATP6V1D [PMID 9572882, 9916796, 10888887, 18157129, 18632794, 19113919 and 1 more].
NAXD catalyses a step that precedes the step catalysed by ATP6V1E1 [PMID 9572882, 9916796, 10888887, 18157129, 18632794, 19113919 and 1 more]; ATP6V1F [PMID 9572882, 9916796, 10888887, 18157129, 18632794, 19113919 and 1 more]; ATP6V1G1 [PMID 9572882, 9916796, 10888887, 18157129, 18632794, 19113919 and 1 more]; ATP6V1H [PMID 9572882, 9916796, 10888887, 18157129, 18632794, 19113919 and 1 more]; ATPAF1 [PMID 12110673, 21994945]; ATPAF2 [PMID 12110673, 21994945]; CYBB [PMID 21994945]; DUOX1 [PMID 21994945]; DUOX2 [PMID 21994945]; ENPP1 [PMID 21994945]; ENPP3 [PMID 21994945]; ENTPD1 [PMID 8529670, 8955160, 21994945]; ENTPD3 [PMID 21994945]; ENTPD8 [PMID 21994945]; MT-ATP6 [PMID 12110673, 21994945]; MT-ATP8 [PMID 12110673, 21994945]; MTAP [PMID 8687427, 21994945]; NNT [PMID 1067423, 2005110, 8616157, 10673423, 21994945, 31462775 and 1 more]; NOCT [PMID 31147539]; NOX1 [PMID 21994945]; NOX3 [PMID 21994945]; NOX4 [PMID 21994945]; NOX5 [PMID 21994945]; PHKA1 [PMID 21994945]; PHKA2 [PMID 21994945].
NAXD catalyses a step that precedes the step catalysed by PHKB [PMID 21994945]; PHKG1 [PMID 21994945]; PHKG2 [PMID 21994945]; PKLR [PMID 3126495, 21994945]; PKM [PMID 1854723, 21994945]; PNP [PMID 114517, 412851, 12180982, 21994945]; PYGB [PMID 3346228, 21994945]; PYGL [PMID 9536091, 21994945]; PYGM [PMID 3466902, 21994945]; RRM1 [PMID 16376858, 21994945]; RRM2 [PMID 16376858, 21994945]; RRM2B [PMID 21994945]; VPS9D1 [PMID 12110673, 21994945].
NAXD controls consumption of (S)-NADPHX(4-).
NAXD controls production of NADPH(4-) [PMID 21994945].